Automatic matches of the figure's words to Homo sapiens gene names (unchecked): TGFB3, HGF, TGFB1, TGFB2, NOTCH2, SLTM, NOTCH1, NOTCH4, NOTCH3

Caption: Schematic showing how TGF-β signaling increases epithelial responsiveness to HGF through the Notch signaling pathway.
Paper: Deleting the TGF-β receptor in proximal tubules impairs HGF signaling. Stellor Nlandu Khodo, et al. Am J Physiol Renal Physiol. 2016 Mar 15;310(6):F499-F510. PMC4796273, F8
Pathway figure: Schematic showing how TGFB signaling increases epithelial responsiveness to HGF through the Notch signaling pathway
